Reaction: H2O + NADP+ + D-Nopaline <-> H+ + L-Arginine + NADPH + 2-Oxoglutarate (SABIO-RK)